A compound

Properties:
* Formula: C16H16O4
* Exact mass: 272.1049
* Mol weight: 272.29

Classification:
* Lipids > PK  Polyketides > PK13 Aromatic polyketides > PK1311 Benzopyranoids
* Phytochemical compounds > Polyketides > Pyrones > Chromones

The compound described above: 5-O-Methylalloptaeroxylin
KEGG compound C09014
Also called: Perforatin A

Cross-references:
* CAS: 35930-31-5
* PubChem: 11206
* ChEBI: 2108
* KNApSAcK: C00002436
* J-GLOBAL: J691.577I
